L-leucine biosynthesis in Deinococcus radiodurans (strain ATCC 13939 / DSM 20539 / JCM 16871 / CCUG 27074 / LMG 4051 / NBRC 15346 / NCIMB 9279 / VKM B-1422 / R1)

Class: Amino-acid biosynthesis

Sub-pathway: L-leucine from 3-methyl-2-oxobutanoate
Step 1 of 4: 2-isopropylmalate synthase, gene leuA (DR_1482), UniProt Q9RUA9, EC 2.3.3.13
  3-methyl-2-oxobutanoate + acetyl-CoA + H2O = (2S)-2-isopropylmalate + CoA + H(+) [RHEA:21524]
  Cofactors: Mn(2+)
  Location: Cytoplasm
  Function: Catalyzes the condensation of the acetyl group of acetyl-CoA with 3-methyl-2-oxobutanoate (2-ketoisovalerate) to form 3-carboxy-3-hydroxy-4-methylpentanoate (2-isopropylmalate).
  Evidence for the pathway: by sequence model
Step 2 of 4: 3-isopropylmalate dehydratase large subunit 1, gene leuC1 (DR_1610), UniProt Q9RTY9, EC 4.2.1.33
  (2R,3S)-3-isopropylmalate = (2S)-2-isopropylmalate [RHEA:32287]
  Cofactors: [4Fe-4S] cluster
  Evidence for the pathway: by sequence model
Step 2 of 4: 3-isopropylmalate dehydratase large subunit 2, gene leuC2 (DR_1778), UniProt Q9RTI6, EC 4.2.1.33
  (2R,3S)-3-isopropylmalate = (2S)-2-isopropylmalate [RHEA:32287]
  Cofactors: [4Fe-4S] cluster
  Evidence for the pathway: by sequence model
Step 2 of 4: 3-isopropylmalate dehydratase small subunit 1, gene leuD1 (DR_1614), UniProt Q9RTY5, EC 4.2.1.33
  (2R,3S)-3-isopropylmalate = (2S)-2-isopropylmalate [RHEA:32287]
Step 2 of 4: 3-isopropylmalate dehydratase small subunit 2, gene leuD2 (DR_1784), UniProt Q9RTI0, EC 4.2.1.33
  (2R,3S)-3-isopropylmalate = (2S)-2-isopropylmalate [RHEA:32287]
Step 3 of 4: 3-isopropylmalate dehydrogenase, gene leuB (DR_1785), UniProt Q9RTH9, EC 1.1.1.85
  (2R,3S)-3-isopropylmalate + NAD(+) = 4-methyl-2-oxopentanoate + CO2 + NADH [RHEA:32271]
  Cofactors: Mg(2+), Mn(2+)
  Location: Cytoplasm
  Function: Catalyzes the oxidation of 3-carboxy-2-hydroxy-4-methylpentanoate (3-isopropylmalate) to 3-carboxy-4-methyl-2-oxopentanoate. The product decarboxylates to 4-methyl-2 oxopentanoate.
  Evidence for the pathway: by sequence model
